MNXR135021: nitrate reductase

Reaction: PMF [side 1] + nitrite [side 1] + menaquinone-7 [side 1] + H2O [side 1] = PMF [side 2] + nitrate [side 1] + menaquinol-7 [side 1]
Not balanced or not checked. Transport between compartments.
Compounds:
- PMF (MNXM01; mnx:PMF), H, charge 1, SMILES [H+]
- nitrite (MNXM107; chebi:16301), NO2, charge -1, SMILES O=N[O-]
- menaquinone-7 (MNXM12236; chebi:44245), C46H64O2, charge 0, SMILES CC(C)=CCC/C(C)=C/CC/C(C)=C/CC/C(C)=C/CC/C(C)=C/CC/C(C)=C/CC/C(C)=C/CC1=C(C)C(=O)C2=CC=CC=C2C1=O
- H2O (WATER; mnx:WATER), H2O, charge 0, SMILES [H]O[H]
- nitrate (MNXM732398; chebi:17632), NO3, charge -1, SMILES O=[N+]([O-])[O-]
- menaquinol-7 (named as in the source reaction)
EC numbers: 1.7.99.4 (Transferred entry: 1.7.1.1, 1.7.1.2, 1.7.1.3, 1.7.5.1, 1.7.7.2 and 1.9.6.1)

The same reaction in each source database:
- ModelSEED rxn05748 (nitrate reductase; NTR3B): H+ [outside] + Nitrate [inside] + mql7 [inside] = H2O [inside] + Nitrite [inside] + Menaquinone 7 [inside]
